Curated chemical-gene interactions, Comparative Toxicogenomics Database
Organism: organism not stated

The compound results in decreased activity of protein:
- ANO1 (PMID 24478309)
- SLC4A4 (PMID 17666794)

Effects on cell and tissue processes:
- the compound results in decreased monoatomic ion transport (PMID 19299496)

Compound: 4,4'-Diisothiocyanostilbene-2,2'-Disulfonic Acid (MeSH D017878)
